Zeatin biosynthesis in Geobacillus icigianus
Subsystem of Kulyashov2020 - Genome-Scale Metabolic Model for Geobacillus icigianus (BioModels BIOMD0000001091), a genome-scale metabolic model of Geobacillus icigianus. It holds 3 reactions and 3 genes.
The model assigns no subsystems; reactions are grouped by the KEGG pathway of their KEGG reaction, so a group may be only a fragment of its pathway.

- AMP + DMAPP <=> Isopentenyl-AMP + PPi in the cytosol. 2-Isopentenyl-diphosphate:AMP delta2-isopentenyltransferase (EC 2.5.1.27), encoded by KFX32669.1.
- ATP + DMAPP <=> Isopentenyl-ATP + H+ + PPi in the cytosol. 2-Isopentenyl-diphosphate:ATP delta2-isopentenyltransferase (EC 2.5.1.112, 2.5.1.-), encoded by KFX31538.1 and EP10_14930.
- ADP + DMAPP <=> Isopentenyl-ADP + H+ + PPi in the cytosol. 2-Isopentenyl-diphosphate:ADP delta2-isopentenyltransferase (EC 2.5.1.112, 2.5.1.-), encoded by KFX31538.1 and EP10_14930.